Relations of Homo sapiens LINC00466 in Comparative Toxicogenomics Database, through Pathway Commons

LINC00466 is affected by aflatoxin B1 [PMID 30157460]; benzo[a]pyrene [PMID 30157460]; bisphenol A [PMID 31601247]; fulvestrant [PMID 31601247].